MNXR143090: Xylan (12 backbone units, 3 glcur side chain) exchange

Reaction: Xylan (12 backbone units, 3 glcur side chain) (MNXM148560) [side 1] = Xylan (12 backbone units, 3 glcur side chain) (MNXM148560) [side 2]
Mass and charge balanced. Transport between compartments.
Compounds:
- Xylan (12 backbone units, 3 glcur side chain) (MNXM148560; biggM:xylan12)

The same reaction in each source database:
- BiGG EX_xylan12_e (Xylan (12 backbone units, 3 glcur side chain) exchange): Xylan (12 backbone units, 3 glcur side chain) [model boundary] = Xylan (12 backbone units, 3 glcur side chain) [extracellular]
